Pathway: fatty acid beta-oxidation
Organism: Salmonella schwarzengrund (strain CVM19633)

Class: Lipid metabolism

Member: Fatty acid oxidation complex subunit alpha, gene fadB (SeSA_A4190), UniProt B4TNZ1, EC 4.2.1.17, 5.1.2.3, 5.3.3.8, 1.1.1.35
  a (3S)-3-hydroxyacyl-CoA + NAD(+) = a 3-oxoacyl-CoA + NADH + H(+) [RHEA:22432]
  a (3S)-3-hydroxyacyl-CoA = a (2E)-enoyl-CoA + H2O [RHEA:16105]
  a 4-saturated-(3S)-3-hydroxyacyl-CoA = a (3E)-enoyl-CoA + H2O [RHEA:20724]
  (3S)-3-hydroxybutanoyl-CoA = (3R)-3-hydroxybutanoyl-CoA [RHEA:21760]
  a (3Z)-enoyl-CoA = a 4-saturated (2E)-enoyl-CoA [RHEA:45900]
  a (3E)-enoyl-CoA = a 4-saturated (2E)-enoyl-CoA [RHEA:45228]
  Function: Involved in the aerobic and anaerobic degradation of long-chain fatty acids via beta-oxidation cycle. Catalyzes the formation of 3-oxoacyl-CoA from enoyl-CoA via L-3-hydroxyacyl-CoA. It can also use D-3-hydroxyacyl-CoA and cis-3-enoyl-CoA as substrate.
  Evidence for the pathway: by sequence model
Member: 3-ketoacyl-CoA thiolase, gene fadI (SeSA_A2618), UniProt B4TQC3, EC 2.3.1.16
  an acyl-CoA + acetyl-CoA = a 3-oxoacyl-CoA + CoA [RHEA:21564]
  Location: Cytoplasm
  Evidence for the pathway: by sequence model
Member: Fatty acid oxidation complex subunit alpha, gene fadJ (SeSA_A2617), UniProt B4TQC2, EC 4.2.1.17, 5.1.2.3, 1.1.1.35
  a (3S)-3-hydroxyacyl-CoA = a (2E)-enoyl-CoA + H2O [RHEA:16105]
  a 4-saturated-(3S)-3-hydroxyacyl-CoA = a (3E)-enoyl-CoA + H2O [RHEA:20724]
  a (3S)-3-hydroxyacyl-CoA + NAD(+) = a 3-oxoacyl-CoA + NADH + H(+) [RHEA:22432]
  (3S)-3-hydroxybutanoyl-CoA = (3R)-3-hydroxybutanoyl-CoA [RHEA:21760]
  Location: Cytoplasm
  Function: Catalyzes the formation of a hydroxyacyl-CoA by addition of water on enoyl-CoA. Also exhibits 3-hydroxyacyl-CoA epimerase and 3-hydroxyacyl-CoA dehydrogenase activities.
  Evidence for the pathway: by sequence model
